Pathway: XMP biosynthesis via salvage pathway
Organism: Bacillus anthracis (strain A0248)

Class: Purine metabolism

Sub-pathway: XMP from xanthine
Step 1 of 1: Xanthine phosphoribosyltransferase, gene xpt (BAA_1660), UniProt C3P5T8, EC 2.4.2.22
  XMP + diphosphate = xanthine + 5-phospho-alpha-D-ribose 1-diphosphate [RHEA:10800]
  Location: Cytoplasm
  Function: Converts the preformed base xanthine, a product of nucleic acid breakdown, to xanthosine 5'-monophosphate (XMP), so it can be reused for RNA or DNA synthesis.
  Evidence for the pathway: by sequence model
